Data on one enzyme class from the literature (BRENDA) (part 4 of 8)

Ki:
- inhibition kinetics for unguinol on PPDK; Zea mays [Motti 2007]
- inhibitor steady-state kinetic analysis; [Clostridium] symbiosum [Wu 2013]
- 0.001 mM for oxalate (pH 7, 30ºC, less than 0.001 mM); Giardia intestinalis [Hiltpold 1999]
- 0.0016 mM for 4'-aminohexyl-5,7-dihydroxyflavone (pH and temperature not specified in the publication); [Clostridium] symbiosum [Wu 2013]
- 0.025 mM for oxalate (pH 7.5, 25ΒΊC); [Clostridium] symbiosum [Michaels 1975]
- 0.036 mM for ATP (pH 8, 22ºC); Zea mays [Nakamoto 1987]
- 0.07 mM for 5'-adenylimidodiphosphate (pH 6.8, 25ºC); [Clostridium] symbiosum [Ye 2001]
- 0.07 mM for ATP (55°C, AMP saturation kinetics with ATP concentration of 50-200 micromol); Thermoproteus tenax [Tjaden 2006]
- 0.13 mM for AMP (pH 8.1, 25ºC, phosphoenolpyruvate formation); Zea mays [Jenkins 1985]
- 0.14 mM for ATP (with phosphoenolpyruvate as varied substrate, Ki(slope)); Entamoeba histolytica [Varela-Gomez 2004]
- 0.15 mM for phosphoenolpyruvate (pH 8.1, 25ºC, phosphoenolpyruvate formation); Zea mays [Jenkins 1985]
- 0.2 mM for AMP (pH 8.2, 30ºC, phosphoenolpyruvate formation); Komagataeibacter xylinus [Benziman 1975]
- 0.22 mM for ATP (pH 6.5, 30ºC, pyruvate formation); Komagataeibacter xylinus [Benziman 1975]
- 0.31 mM for adenosine 5'-mono-O-phosphorothiolate (pH 6.8, 25ºC); [Clostridium] symbiosum [Ye 2001]
- 0.32 mM for adenosine (pH 6.8, 25ºC); [Clostridium] symbiosum [Ye 2001]
- 0.32 mM for AMP (pH 8, 30ºC, phosphoenolpyruvate formation); Acetobacter aceti [Schwitzguebel 1979]
- 0.32 mM for diphosphate (pH 8.1, 25ºC, phosphoenolpyruvate formation); Zea mays [Jenkins 1985]
- 0.36 mM for diphosphate (pH 8, 30ºC, phosphoenolpyruvate formation); Acetobacter aceti [Schwitzguebel 1979]
- 0.4 mM for pyruvate (with diphosphate as varied substrate, Ki(intercept)); Entamoeba histolytica [Varela-Gomez 2004]
- 0.45 mM for ATP (withAMP as varied substrate); Entamoeba histolytica [Varela-Gomez 2004]
- 0.55 mM for diphosphate (pH 7, 30ºC); Giardia intestinalis [Hiltpold 1999]
- 0.6 mM for ATP (pH 7.1, 30ºC, pyruvate formation); Acetobacter aceti [Schwitzguebel 1979]
- 0.76 mM for pyruvate (pH 7.1, 30ºC, pyruvate formation); Acetobacter aceti [Schwitzguebel 1979]
- 1.2 mM for tetrasodium 1-hydroxyethylidene biphosphonate (pH 6.3, 25ºC); Entamoeba histolytica [Saavedra-Lira 1998]
- 11 mM for tetrasodium 1-hydroxymethylidene biphosphonate (pH 6.3, 25ºC); Entamoeba histolytica [Saavedra-Lira 1998]
- 15 mM for ATP (with diphosphate as varied substrate, Ki(intercept)); Entamoeba histolytica [Varela-Gomez 2004]
- 17 mM for ATP (with phosphoenolpyruvate as varied substrate, Ki(intercept)); Entamoeba histolytica [Varela-Gomez 2004]
- 2 mM for phosphoenolpyruvate (pH 8, 30ºC, phosphoenolpyruvate formation); Acetobacter aceti [Schwitzguebel 1979]
- 2.3 mM for pyruvate (with diphosphate as varied substrate, Ki(slope)); Entamoeba histolytica [Varela-Gomez 2004]
- 22.6 mM for pyruvate (with AMP as varied substrate); Entamoeba histolytica [Varela-Gomez 2004]
- 23 mM for phosphate (with diphosphate as varied substrate, Ki(slope)); Entamoeba histolytica [Varela-Gomez 2004]
- 4.3 mM for tetrasodium 1-hydroxynonane biphosphonate (pH 6.3, 25ºC); Entamoeba histolytica [Saavedra-Lira 1998]
- 44 mM for phosphate (with AMP as varied substrate, Ki(slope)); Entamoeba histolytica [Varela-Gomez 2004]
- 46 mM for phosphate (with diphosphate as varied substrate, Ki(intercept)); Entamoeba histolytica [Varela-Gomez 2004]
- 5.1 mM for ATP (with diphosphate as varied substrate, Ki(slope)); Entamoeba histolytica [Varela-Gomez 2004]
- 6 mM for phosphate (pH 7.1, 30ºC, pyruvate formation); Acetobacter aceti [Schwitzguebel 1979]
- 7.2 mM for phosphate (with phosphoenolpyruvate as varied substrate); Entamoeba histolytica [Varela-Gomez 2004]
- 8.7 mM for GMP (pH 6.8, 25ºC); [Clostridium] symbiosum [Ye 2001]
- 88 mM for phosphate (with AMP as varied substrate, Ki(intercept)); Entamoeba histolytica [Varela-Gomez 2004]

IC50:
- 0.00076 mM for bisindolylmaleimide (pH 8.0, 30°C); Flaveria pringlei [Minges 2017a]
- 0.0015 mM for 2-(1-(3-dimethylaminopropyl)-5-methoxyindol-3-yl)-3-(1H-indol-3-yl)maleimide (pH 8.0, 30°C); Flaveria pringlei [Minges 2017a]
- 0.0112 mM for N-[4-(3-amino-1H-indazol-4-yl)phenyl]-N'-(2-fluoro-5-methylphenyl)urea (pH 8.0, 30°C); Flaveria pringlei [Minges 2017a]
- 0.0162 mM for 2-(4-amino-1-isopropyl-1H-pyrazolo[3,4-d]pyrimidin-3-yl)-1H-indol-5-ol (pH 8.0, 30°C); Flaveria pringlei [Minges 2017a]
- 0.04 mM for unguinol; Zea mays [Motti 2007]
- 0.113 mM for 6-bromoindirubin-3'-monoxime (pH 8.0, 30°C); Flaveria pringlei [Minges 2017a]
- 0.29 mM for ilimaquinone; Zea mays [Motti 2007]
- 0.292 mM for ilimaquinone (uncompetitive/mixed type versus pyruvate and versus ATP, 48% inhibition of C4 acid cycle evolution. IC50: 0.292 mM); Zea mays [Haines 2005]
- 0.74 mM for 2-hydroxy-5-methoxy-3-[[(1R,2S,4aS,8aS)-1,2,4a-trimethyl-5-methylenedecahydro-1-naphthalenyl]methyl]-1,4-benzoquinone (pH 8.0, 30°C); Flaveria pringlei [Minges 2017a]
- 42 mM for indirubin-3'-monoxime (pH 8.0, 30°C); Flaveria pringlei [Minges 2017a]

KM:
- kinetics at different temperature, the t1/2 for dephosphorylation of PPDK from chilling-acclimated Miscanthus x giganteus leaves increased to 2.3fold compared to warm-grown leaves, overview; Miscanthus x giganteus [Wang 2008]
- kinetics at different temperature, the t1/2 for dephosphorylation of PPDK from chilling-acclimated Miscanthus x giganteus leaves increased to 3.1fold compared to warm-grown leaves, overview; Zea mays [Wang 2008]
- reactions follow classical Michaelis Menten kinetics for pyruvate and phosphate, sigmoidal saturation curve observed with ATP, neither inhibition nor activation of the anabolic PPDK activity observed; Thermoproteus tenax [Tjaden 2006]
- single-turnover reaction kinetics, mutant R219E/E271R/S261D; [Clostridium] symbiosum [Lim 2007]
- steady-state kinetics, progress curves of the reaction for both the native and recombinant PPDK show non-linearity with the activity increasing until a steady state is reached after a significant delay; Trypanosoma cruzi [Gonzalez-Marcano 2016]
- 0.0013 mM for AMP (pH 7, 30ºC); Giardia intestinalis [Hiltpold 1999]
- 0.0014 mM for phosphate; Giardia intestinalis [Hrdy 1993]
- 0.0015 mM for AMP (pH 6.8, 25ºC); Propionibacterium freudenreichii subsp. shermanii [Milner 1975]
- 0.0016 mM for AMP (pH 6.5, 30ºC, pyruvate formation); Komagataeibacter xylinus [Benziman 1975]
- 0.002 mM for AMP (pH 6.0, 37°C); Entamoeba histolytica [Saavedra 2005]
- 0.0035 mM for AMP; [Clostridium] symbiosum [South 1975]
- 0.0035 mM for AMP (pH 6.8, 25ºC, phosphoenolpyruvate formation); [Clostridium] symbiosum [Reeves 1971]
- 0.004 mM for AMP (pH 6.8, 25ºC); Arundinaria sp. [Hatch 1975]
- 0.004 mM for ATP (pH 6.8, 25ºC); Propionibacterium freudenreichii subsp. shermanii [Milner 1975]
- 0.005 mM for AMP; Giardia intestinalis [Hrdy 1993]
- 0.005 mM for AMP (less than 0.005 mM ,pH 6.3, 25ºC); Entamoeba histolytica [Saavedra-Lira 1998]
- 0.005 mM for AMP (pH 5.8-6.4 (optimal pH), 37°C); Entamoeba histolytica [Saavedra 2005]
- 0.006 mM for AMP (pH 7.1, 30ºC, pyruvate formation); Acetobacter aceti [Schwitzguebel 1979]
- 0.007 mM for AMP (recombinant enzyme, pH 8.3, temperature not specified in the publication); Trypanosoma cruzi [Gonzalez-Marcano 2016]
- 0.0075 mM for AMP; Trypanosoma brucei [Bringaud 1998]
- 0.009 mM for AMP (pH 6.8, 25ºC, pyruvate-producing reaction, values for 7 mutant PPDK); [Clostridium] symbiosum [Ye 2001]
- 0.009 mM for ATP (pH 8.3, 30ºC); Zea mays [Hatch 1975]
- 0.015 mM for AMP (pH 6.7, 25ºC); [Clostridium] symbiosum [Milner 1975]
- 0.015 mM for ATP (pH 7.5, 22ºC, phosphoenolpyruvate formation); Zea mays [Sugiyama 1973]
- 0.017 mM for diphosphate (recombinant enzyme, pH 8.3, temperature not specified in the publication); Trypanosoma cruzi [Gonzalez-Marcano 2016]
- 0.02 mM for AMP (55°C); Thermoproteus tenax [Tjaden 2006]
- 0.02 mM for AMP (pH 7.0, 37°C); Entamoeba histolytica [Saavedra 2005]
- 0.02 mM for phosphoenolpyruvate (pH 5.8-6.4 (optimal pH), 37°C); Entamoeba histolytica [Saavedra 2005]
- 0.021 mM for phosphoenolpyruvate (pH 6.3, 25ºC); Entamoeba histolytica [Saavedra-Lira 1998]
- 0.023 mM for ATP (pH 8, 22ºC); Zea mays [Nakamoto 1987]
- 0.024 mM for phosphoenolpyruvate; Giardia intestinalis [Hrdy 1993]
- 0.024 mM for phosphoenolpyruvate (pH 7.0, 37°C); Entamoeba histolytica [Saavedra 2005]
- 0.025 mM for ATP; Flaveria bidentis [Ohta 1997]
- 0.025 mM for pyruvate (pH 8, 22ºC); Triticum aestivum [Meyer 1978]
- 0.027 mM for phosphoenolpyruvate (pH 6.8, 25ºC, pyruvate-producing reaction, values for 7 mutant PPDK); [Clostridium] symbiosum [Ye 2001]
- 0.027 mM for pyruvate (pH 8, 30ºC, phosphoenolpyruvate formation); Acetobacter aceti [Schwitzguebel 1979]
- 0.029 mM for diphosphate; Giardia intestinalis [Hrdy 1993]
- 0.029 mM for diphosphate (pH 7, 30ºC); Giardia intestinalis [Hiltpold 1999]
- 0.03 mM for ATP; Giardia intestinalis [Hrdy 1993]
- 0.03 mM for phosphoenolpyruvate (pH 6.0, 37°C); Entamoeba histolytica [Saavedra 2005]
- 0.032 mM for ATP (pH 7, 30ºC); Giardia intestinalis [Hiltpold 1999]
- 0.032 mM for pyruvate (transgenic enzyme); Flaveria brownii [Ohta 1997]
- 0.033 mM for phosphoenolpyruvate (pH 7, 30ºC); Giardia intestinalis [Hiltpold 1999]
- 0.036 mM for ATP (pH 8, 22ºC); Triticum aestivum [Meyer 1978]
- 0.04 mM for diphosphate; Zea mays, Arundinaria sp. [Hatch 1975]
- 0.04 mM for diphosphate (pH 7.5, 22ºC, pyruvate formation); Zea mays [Sugiyama 1973]
- 0.04 mM for phosphoenolpyruvate; Trypanosoma brucei [Bringaud 1998]
- 0.042 mM for ATP (pH 7.4, 25ºC, phosphoenolpyruvate formation); Zea mays [Jenkins 1985]
- 0.046 mM for phosphoenolpyruvate (pH 7.4, 25ºC, pyruvate formation); Zea mays [Jenkins 1985]
- 0.047 mM for ATP (transgenic enzyme); Zea mays [Ohta 1997]
- 0.047 mM for diphosphate (pH 7.0, 37°C); Entamoeba histolytica [Saavedra 2005]
- 0.049 mM for ATP (transgenic enzyme); Flaveria bidentis [Ohta 1997]
- 0.05 mM for ATP (pH 6.7, 25ºC); [Clostridium] symbiosum [Milner 1975]
- 0.05 mM for ATP (transgenic enzyme); Flaveria brownii [Ohta 1997]
- 0.05 mM for diphosphate; Trypanosoma brucei [Bringaud 1998]
- 0.059 mM for pyruvate (transgenic enzyme); Flaveria bidentis [Ohta 1997]
- 0.06 mM for diphosphate (pH 6.5, 30ºC, pyruvate formation); Komagataeibacter xylinus [Benziman 1975]
- 0.062 mM for diphosphate (pH 7.1, 30ºC, pyruvate formation); Acetobacter aceti [Schwitzguebel 1979]
- 0.065 mM for pyruvate (transgenic enzyme); Zea mays [Ohta 1997]
- 0.067 mM for pyruvate; Flaveria brownii [Ohta 1997]
- 0.068 mM for pyruvate (pH 7.0, 37°C); Entamoeba histolytica [Saavedra 2005]
- 0.07 mM for pyruvate; Giardia intestinalis [Hrdy 1993]
- 0.073 mM for pyruvate; Flaveria bidentis [Ohta 1997]
- 0.075 mM for pyruvate (pH 7, 30ºC); Giardia intestinalis [Hiltpold 1999]
- 0.08 mM for diphosphate (55°C); Thermoproteus tenax [Tjaden 2006]
- 0.08 mM for diphosphate (pH 6.7, 25ºC); [Clostridium] symbiosum [Milner 1975]
- 0.08 mM for pyruvate (pH 6.8, 25ºC, pyruvate formation); [Clostridium] symbiosum [Reeves 1971, South 1975]
- 0.081 mM for ATP (pH 7, 25ºC, E279A mutant, phosphoenolpyruvate-producing reaction); [Clostridium] symbiosum [Ye 2001]
- 0.082 mM for ATP (pH 8.1, 25ºC, phosphoenolpyruvate formation); Zea mays [Jenkins 1985]
- 0.082 mM for pyruvate (pH 8.1, 25ºC, phosphoenolpyruvate formation); Zea mays [Jenkins 1985]
- 0.088 mM for ATP; Flaveria brownii [Ohta 1997]
- 0.089 mM for diphosphate (pH 6.8, 25ºC, pyruvate-producing reaction, values for 7 mutant PPDK); [Clostridium] symbiosum [Ye 2001]
- 0.09 mM for ATP (pH 8.3); Zea mays [Hatch 1975]
- 0.091 mM for diphosphate (pH 6.0, 37°C); Entamoeba histolytica [Saavedra 2005]
- 0.092 mM for pyruvate (pH 7.4, 25ºC, phosphoenolpyruvate formation); Zea mays [Jenkins 1985]
- 0.095 mM for ATP; Zea mays [Ohta 1997]
- 0.1 mM for 2'-dAMP (pH 6.8, 25ºC); [Clostridium] symbiosum [Ye 2001]
- 0.1 mM for ATP (pH 6.8, 25ºC, pyruvate formation); [Clostridium] symbiosum [Reeves 1971, South 1975]
- 0.1 mM for diphosphate (pH 5.8-6.4 (optimal pH), 37°C); Entamoeba histolytica [Saavedra 2005]
- 0.1 mM for diphosphate (pH 6.3, 25ºC); Entamoeba histolytica [Saavedra-Lira 1998]
- 0.1 mM for phosphoenolpyruvate (pH 6.5, 30ºC, pyruvate formation); Komagataeibacter xylinus [Benziman 1975]
- 0.1 mM for phosphoenolpyruvate (pH 6.7, 25ºC); [Clostridium] symbiosum [Milner 1975]
- 0.1 mM for pyruvate (pH 6.7, 25ºC); [Clostridium] symbiosum [Milner 1975]
- 0.1 mM for pyruvate (pH 6.8, 25ºC); Propionibacterium freudenreichii subsp. shermanii [Milner 1975]
- 0.11 mM for pyruvate (pH 8.3, 30ºC); Zea mays, Arundinaria sp. [Hatch 1975]
- 0.118 mM for phosphate; Flaveria bidentis [Ohta 1997]
- 0.13 mM for phosphoenolpyruvate (pH 7.1, 30ºC, pyruvate formation); Acetobacter aceti [Schwitzguebel 1979]
- 0.134 mM for phosphate (transgenic enzyme); Zea mays [Ohta 1997]
- 0.138 mM for phosphate (transgenic enzyme); Flaveria bidentis [Ohta 1997]
- 0.14 mM for phosphoenolpyruvate (pH 7.5, 22ºC, pyruvate formation); Zea mays [Sugiyama 1973]
- 0.158 mM for pyruvate; Zea mays [Ohta 1997]
- 0.16 mM for phosphoenolpyruvate (pH 7.4, 25ºC, pyruvate formation); Zea mays [Jenkins 1985]
- 0.178 mM for pyruvate (at pH 7.0 and 30°C); Zea mays [Chastain 2011]
- 0.19 mM for ATP (pH 7, 25ºC, wild type and D280 mutant, phosphoenolpyruvate-producing reaction); [Clostridium] symbiosum [Ye 2001]
- 0.194 mM for phosphoenolpyruvate (at pH 7.0 and 30°C); Zea mays [Chastain 2011]
- 0.2 mM for ATP (pH 8, 30ºC, phosphoenolpyruvate formation); Acetobacter aceti [Schwitzguebel 1979]
- 0.2 mM for pyruvate (pH 8.2, 30ºC, phosphoenolpyruvate formation); Komagataeibacter xylinus [Benziman 1975]
- 0.25 mM for 3'-dATP (pH 7, 25ºC); [Clostridium] symbiosum [Ye 2001]
- 0.25 mM for pyruvate (pH 7.5, 22ºC, phosphoenolpyruvate formation); Zea mays [Sugiyama 1973]
- 0.256 mM for phosphate (transgenic enzyme); Flaveria brownii [Ohta 1997]
- 0.28 mM for 2',3'-dideoxyadenosine 5'-triphosphate (pH 7, 25ºC); [Clostridium] symbiosum [Ye 2001]
- 0.284 mM for ATP (pH 6.0, 37°C); Entamoeba histolytica [Saavedra 2005]
- 0.3 mM for pyruvate; Trypanosoma brucei [Bringaud 1998]
- 0.32 mM for phosphoenolpyruvate (recombinant enzyme, pH 8.3, temperature not specified in the publication); Trypanosoma cruzi [Gonzalez-Marcano 2016]
- 0.34 mM for phosphate; Flaveria brownii [Ohta 1997]
- 0.35 mM for 2'-dATP (pH 7, 25ºC); [Clostridium] symbiosum [Ye 2001]
- 0.38 mM for phosphate (pH 8.1, 25ºC, phosphoenolpyruvate formation); Zea mays [Jenkins 1985]
- 0.4 mM for ATP (pH 8.2, 30ºC, phosphoenolpyruvate formation); Komagataeibacter xylinus [Benziman 1975]
- 0.408 mM for phosphate; Zea mays [Ohta 1997]
- 0.41 mM for ATP (pH 7, 25ºC, R135A mutant, phosphoenolpyruvate-producing reaction); [Clostridium] symbiosum [Ye 2001]
- 0.43 mM for phosphate (pH 8, 22ºC); Triticum aestivum [Meyer 1978]
- 0.5 mM for phosphate; Trypanosoma brucei [Bringaud 1998]
- 0.5 mM for phosphate (pH 8.3, 30ºC); Zea mays [Hatch 1975]
- 0.5 mM for phosphoenolpyruvate (55°C); Thermoproteus tenax [Tjaden 2006]
- 0.56 mM for phosphate (pH 8.1, 25ºC, phosphoenolpyruvate formation); Zea mays [Jenkins 1985]
- 0.6 mM for ATP; Trypanosoma brucei [Bringaud 1998]
- 0.6 mM for phosphate (pH 6.8, 25ºC, pyruvate formation); [Clostridium] symbiosum [Reeves 1971]
- 0.8 mM for phosphate (pH 6.7, 25ºC); [Clostridium] symbiosum [Milner 1975]
- 0.8 mM for phosphate (pH 8.2, 30ºC, phosphoenolpyruvate formation); Komagataeibacter xylinus [Benziman 1975]
- 0.8 mM for pyruvate (70°C); Thermoproteus tenax [Tjaden 2006]
- 0.83 mM for phosphate (pH 8, 30ºC, phosphoenolpyruvate formation); Acetobacter aceti [Schwitzguebel 1979]
- 1 mM for phosphate (pH 6.8, 25ºC); Propionibacterium freudenreichii subsp. shermanii [Milner 1975]
- 1.5 mM for phosphate (pH 7.5, 22ºC, phosphoenolpyruvate formation); Zea mays [Sugiyama 1973]
- 1.8 mM for phosphate (pH 7, 30ºC); Giardia intestinalis [Hiltpold 1999]
- 3.5 mM for diphosphate (70°C); Thermoproteus tenax [Tjaden 2006]
- 305 mM for pyruvate (pH 6.0, 37°C); Entamoeba histolytica [Saavedra 2005]
- 8 mM for ATP (KM/S50-value, 70°C); Thermoproteus tenax [Tjaden 2006]

kcat:
- assay overview, kinetics at 55°C and 70°C, anabolic and catabolic direction; Thermoproteus tenax [Tjaden 2006]
- turnover reactions of ATP and phosphate using equal concentrations of central domain protein Cent-I (PPDK central domain construct of residues 381-512-I) and the N-terminal domain protein Tem-340 does not produce the expected products; [Clostridium] symbiosum [Lin 2006]
- 0.11 s-1 for phosphoenolpyruvate (recombinant enzyme, pH 8.3, temperature not specified in the publication); Trypanosoma cruzi [Gonzalez-Marcano 2016]
- 0.12 s-1 for AMP (recombinant enzyme, pH 8.3, temperature not specified in the publication); Trypanosoma cruzi [Gonzalez-Marcano 2016]
- 0.14 s-1 for diphosphate (recombinant enzyme, pH 8.3, temperature not specified in the publication); Trypanosoma cruzi [Gonzalez-Marcano 2016]
- 10 s-1 for pyruvate (pH 6.0, 37°C); Entamoeba histolytica [Saavedra 2005]
- 15 s-1 for pyruvate (pH 7.0, 37°C); Entamoeba histolytica [Saavedra 2005]
- 53 s-1 for phosphoenolpyruvate (pH 7.0, 37°C); Entamoeba histolytica [Saavedra 2005]
- 80 s-1 for phosphoenolpyruvate (pH 5.8-6.4 (optimal pH)); Entamoeba histolytica [Saavedra 2005]
- 87 s-1 for phosphoenolpyruvate (pH 6.0, 37°C); Entamoeba histolytica [Saavedra 2005]

Specific activity:
- activities measured using a firefly luciferase-luciferin reaction; Microbispora rosea [Ito 2003]
- activity and amounts of PPDK downregulated during seed development in rice, tissue-specificy, immunoblot analysis of different seed fractions of rice, SDS-PAGE, spectrophotometric assay of PPDK acitivity, kinetics; Oryza sativa [Chastain 2006]
- enzyme activity per g of fresh tissue; Triticum aestivum, Hordeum vulgare, Avena sativa, Secale cereale, Oryza sativa, Setaria italica, Avena fatua, Hordeum murinum [Meyer 1982]
- relationship between developmental stage and activity; Triticum aestivum [Meyer 1982]
- specific activity of PPDK in plants transformed with the construct showing 17 amino acid substitutions inversely correlates with amount of enzyme in leaves, PPDK activity becomes constant when the amount is above 5 mg/g fresh weight, enzyme contents estimated by Western blot, spectrometric assay at 25°C, two transformants retained 70% of activity after 180 min indicating a comparable cold-tolerance like Flaveria brownii plants, further effect of cold-tolerant PPDK on photosynthetic rate estimated by measurement of CO2 uptake at leaf temperatures of 30°C, 20°C, 13°C, and 8°C, increase by 23% at 8°C shown, no effects at higher temperatures; Zea mays [Ohta 2006]
- the maximal specific activity of the catabolic reaction is approximately 2fold higher if compared to the anabolic reaction, indicated by lower Km-values for reaction compounds of the catabolic reaction, kinetics at 55°C and 70°C shown, neither inhibition nor activation of anabolic PPDK activity observed; Thermoproteus tenax [Tjaden 2006]
- 0.0006 µmol/min/mg (leaf enzyme extract, pH and temperature not specified in the publication); Solanum lycopersicum [Famiani 2016]
- 0.005 µmol/min/mg (native enzyme in purified glycosomes, pH 8.3, temperature not specified in the publication); Trypanosoma cruzi [Gonzalez-Marcano 2016]
- 0.016 µmol/min/mg (purified glycosomes, pH 7.2, 28°C); Trypanosoma evansi [Rivero 2016]
- 0.043 µmol/min/mg (T456F mutant); Zea mays [Chastain 2000]
- 0.067 µmol/min/mg (inactive enzyme obtained from dark-grown plants); Zea mays [Sugiyama 1977]
- 0.1-0.19 µmol/min/mg (leaf enzyme extract, pH and temperature not specified in the publication); Zea mays [Famiani 2016]
- 0.2 µmol/min/mg (purified recombinant enzyme, pH 8.3, temperature not specified in the publication); Trypanosoma cruzi [Gonzalez-Marcano 2016]
- 0.24 µmol/min/mg (T456Y mutant); Zea mays [Chastain 2000]
- 0.88 µmol/min/mg; Komagataeibacter xylinus [Benziman 1975]
- 1.2 µmol/min/mg (measured at 30ºC); Zea mays [Hatch 1975]
- 12 µmol/min/mg (recombinant enzyme); Entamoeba histolytica [Saavedra-Lira 1998]
- 2.1 µmol/min/mg; Propionibacterium freudenreichii subsp. shermanii [Milner 1975]
- 2.5 µmol/min/mg (catalysis of both the pyruvate and the phosphoenolpyruvate formation); Trypanosoma brucei [Bringaud 1998]
- 2.91 µmol/min/mg (after activation by phosphate of an enzyme obtained from dark-grown plants); Zea mays [Sugiyama 1977]
- 29.4 µmol/min/mg; [Clostridium] symbiosum [Goss 1982]
- 3.51 µmol/min/mg; Rhodospirillum rubrum [Ernst 1986]
- 35 µmol/min/mg; [Clostridium] symbiosum [Milner 1975]
- 4.1 µmol/min/mg; Zea mays [Chastain 2000]
- 4.5 µmol/min/mg; Zea mays [Sugiyama 1973]
- 5.9 µmol/min/mg; Acetobacter aceti [Schwitzguebel 1979]

Function:
- PPDK activities are insensitive to variation in PPDK levels, suggesting the rapid phosphorylation mechanism of this protein. The phosphorylation rate of the enzyme is increased at higher temperature of 31°C compared to control at 24°C; Oryza sativa Japonica Group [Wang 2015]
- role of the N- and C-termini on the orientation of the PPDK central domain, three-dimensional structure analysis; Zea mays, Trypanosoma brucei, Giardia intestinalis [Feng 2014]
- evolution (Trypanosoma evansi does not undergo stage-dependent differentiations, it occurs only as bloodstream forms, the metabolic pattern of this parasite is not identical to that of the bloodstream form of Trypanosoma brucei, modelling, overview); Trypanosoma evansi [Rivero 2016]
- evolution (three-dimensional modeling of PPDKs from divergent organisms and comparion of the orientation of the phosphorylatable histidine residue within the central domain of PPDKs. These PPDKs are compared using a maximum-likelihood tree. For PPDK from Giardia, as well as from other anaerobic protozoans, the central domain tilt toward the N-terminal nucleotide-binding domain, indicating that this enzyme catalyzes ATP synthesis, phylogenetic analysis of the N- and C-terminal sequences of PPDKs from different species, overview. PPDK in anaerobic organisms, e.g. the enzyme from Giardia lamblia, is functionally adapted to generate energy more efficiently in an anaerobic environment); Giardia intestinalis [Feng 2014]
- evolution (three-dimensional modeling of PPDKs from divergent organisms and comparion of the orientation of the phosphorylatable histidine residue within the central domain of PPDKs. These PPDKs are compared using a maximum-likelihood tree. For PPDK from anaerobic protozoans, the central domain tilt toward the N-terminal nucleotide-binding domain, indicating that this enzyme catalyzes ATP synthesis, phylogenetic analysis of the N- and C-terminal sequences of PPDKs from different species, overview. PPDK in anaerobic organisms is functionally adapted to generate energy more efficiently in an anaerobic environment); Trypanosoma brucei [Feng 2014]
- evolution (three-dimensional modeling of PPDKs from divergent organisms and comparion of the orientation of the phosphorylatable histidine residue within the central domain of PPDKs. These PPDKs are compared using a maximum-likelihood tree. Phylogenetic analysis of the N- and C-terminal sequences of PPDKs from different species, overview); Zea mays [Feng 2014]
- malfunction (a reduction in PPDK activities due to high temperature (31°C) is observed during the middle and late grain filling periods, accompanied by downregulated cyPPDK mRNA and protein levels, leading to high temperature-induced chalkiness. Rice chalkiness due to high temperature during grain filling lower the grain quality. Temperature effects on the developmental regulation of PPDK activity are confirmed at transcription, translation and post-translational levels. Comparison of rice grain types at 24°C and 31°C of the two cultivars, overview); Oryza sativa Japonica Group [Wang 2015]
- malfunction (deletion of the trypanosomal PPDK gene affects glycolysis. The rate of acetate production from glucose is 30% reduced in the DELTAppdk mutant, whereas threonine-derived acetate production is not affected. The DELTAppdk/DELTApepck double mutant, also lacking phosphoenolpyruvate carboxykinase, PEPCK, is incubated in glucose as the only carbon source and shows a 3.8fold reduction of the glycolytic rate compared with the DELTApepck mutant, as a consequence of the imbalanced glycosomal ATP/ADP ratio. Expressing the glycosomal phosphoglycerate kinase (PGKC) in the DELTAppdk/DELTApepck cell line restores the glycolytic flux, but expression of PGKC is lethal for procyclic trypanosomes, as a consequence of ATP depletion, due to glycosomal relocation of cytosolic ATP production. Comparison of glucose metabolism regulation of wild-type and mutant enzymes, the glucose metabolism is strongly impaired in the DELTAppdk/DELTApepck mutant, overview); Trypanosoma brucei [Deramchia 2014]
- malfunction (in gluconeogenic but not in rich media, growth of enzyme-deficient mutant DELTAppdK is severely impaired. In RAW 264.7 macrophages, the DELTAppdK mutant shows reduced multiplication, and studies with the DELTAppdK mutant confirm that it reaches the replicative niche. The mutant is attenuated in mice being cleared by week 10); Brucella abortus [Zuniga-Ripa 2014]
- malfunction (no difference in growth is observed between PPDK wild-type and null mutant parasite promastigotes, but the incorporation of precursors into storage compound mannogen changes in the mutant compared to wild-type); Leishmania mexicana [Rodriguez-Contreras 2014]
- malfunction (the maize transposable elements Mutator and Ds are used to generate multiple mutant alleles of pyruvate orthophosphate dikinase (PPDK). Loss-of-function mutants are seedling lethal, even when plants are grown under 2% CO2, and they show very low capacity for CO2 assimilation, indicating C4 photosynthesis is essential in maize. Loss of PPDK results in downregulation of gene expression of enzymes of theC4 cycle, the Calvin cycle, and components of photochemistry. The loss of PPDK does not change Kranz anatomy, indicating that this metabolic defect in the C4 cycle does not impinge on the morphological differentiation of C4 characters. However, sugar metabolism and nitrogen utilization are altered in the mutants); Zea mays [Zhang 2018b]

Enzyme: EC 2.7.9.1: pyruvate, phosphate dikinase.

References:
[Ito 2003] Ito, K.; Nakagawa, K.; Murakami, S.; Arakawa, H.; Maeda, M. Highly sensitive simultaneous bioluminescent measurement of acetate kinase and pyruvate phosphate dikinase activities using a firefly luciferase-luciferin reaction and its application to a tandem bioluminescent enzyme immunoassay (2003), Anal. Sci., 19, 105-109.
[Reeves 1971] Reeves, R.E. Pyruvate,phosphate dikinase from Bacteroides symbiosus (1971), Biochem. J., 125, 531-539.
[Hrdy 1993] Hrdy, I.; Mertens, E.; Nohynkova, E. Giardia intestinalis: detection and characterization of a pyruvate phosphate dikinase (1993), Exp. Parasitol., 76, 438-441.
[South 1975] South, D.J.; Reeves, R.E. Pyruvate, orthophosphate dikinase from Bacteroides symbiosus (1975), Methods Enzymol., 42C, 187-191.
[Benziman 1975] Benziman, M. Pyruvate, orthophosphate dikinase from Acetobacter xylinum (1975), Methods Enzymol., 42C, 192-199.
[Milner 1975] Milner, Y.; Michaels, G.; Wood, H.G. Pyruvate,phosphate dikinase from Bacteroides symbiosus and Propionibacterium shermanii (1975), Methods Enzymol., 42C, 199-212.
[Hatch 1975] Hatch, M.D.; Slack, C.R. Pyruvate, Pi dikinase from leaves (1975), Methods Enzymol., 42C, 212-219.
[Goss 1982] Goss, N.H.; Wood, H.G. Covalent chemistry of pyruvate, orthophosphate dikinase (1982), Methods Enzymol., 87, 51-66.
[Sugiyama 1973] Sugiyama, T. Purification, molecular, and catalytic properties of pyruvate phosphate dikinase from the maize leaf (1973), Biochemistry, 12, 2862-2868.
[Meyer 1982] Meyer, A.O.; Kelly, G.J.; Latzko, E. Pyruvate orthophosphate dikinase from the immature grains of cereal grasses (1982), Plant Physiol., 69, 7-10.
[Schwitzguebel 1979] Schwitzguebel, J.P.; Ettlinger, L. Pyruvate, orthophosphate dikinase from Acetobacter aceti (1979), Arch. Microbiol., 122, 103-108.
[Jenkins 1985] Jenkins, C.L.D.; Hatch, M.D. Properties and reaction mechanism of C4 leaf pyruvate,Pi dikinase (1985), Arch. Biochem. Biophys., 239, 53-62.
[Michaels 1975] Michaels, G.; Milner, Y.; Reed, G.H. Magnetic resonance and kinetic studies of pyruvate, phosphate dikinase. Interaction of oxalate with the phosphorylated form of the enzyme (1975), Biochemistry, 14, 3213-3219.
[Sugiyama 1977] Sugiyama, T.; Iwaki, H. Purification and partial characterization of inactive pyruvate orthophosphate dikinase from dark-treated maize leaves (1977), Agric. Biol. Chem., 41, 1239-1244.
[Meyer 1978] Meyer, A.O.; Kelly, G.J.; Latzko, E. Pyruvate orthophosphate dikinase of immature wheat grains (1978), Plant Sci. Lett., 12, 35-40.
[Ernst 1986] Ernst, S.M.; Budde, R.J.A.; Chollet, R. Partial purification and characterization of pyruvate, orthophosphate dikinase from Rhodospirillum rubrum (1986), J. Bacteriol., 165, 483-488.
[Nakamoto 1987] Nakamoto, H.; Edwards, G.E. Effect of adenine nucleotides on the reaction catalyzed by pyruvate,orthophosphate dikinase in maize (1987), Biochim. Biophys. Acta, 924, 360-368.
[Ohta 1997] Ohta, S.; Usami, S.; Ueki, J.; Kumashiro, T.; Komari, T.; Burnell, J.N. Identification of the amino acid residues responsible for cold tolerance in Flaveria brownii pyruvate,orthophosphate dikinase (1997), FEBS Lett., 403, 5-9.
[Bringaud 1998] Bringaud, F.; Baltz, D.; Baltz, T. Functional and molecular characterization of a glycosomal PPi-dependent enzyme in trypanosomatids: pyruvate, phosphate dikinase (1998), PROC. NATL. ACAD. SCI. USA, 95, 7963-7968.
[Saavedra-Lira 1998] Saavedra-Lira, E.; Ramirez-Silva, L.; Perez-Montfort, R. Expression and characterization of recombinant pyruvate phosphate dikinase from Entamoeba histolytica (1998), Biochim. Biophys. Acta, 1382, 47-54.
[Hiltpold 1999] Hiltpold, A.; Thomas, R.M.; Kohler, P. Purification and characterization of recombinant pyruvate phosphate dikinase from Giardia (1999), Mol. Biochem. Parasitol., 104, 157-169.
[Chastain 2000] Chastain, C.J.; Botschner, M.; Harrington, G.E.; Thompson, B.J.; Mills, S.E.; Sarath, G.; Chollet, R. Further analysis of maize C(4) pyruvate,orthophosphate dikinase phosphorylation by its bifunctional regulatory protein using selective substitutions of the regulatory Thr-456 and catalytic His-458 residues (2000), Arch. Biochem. Biophys., 375, 165-170.
[Ye 2001] Ye, D.; Wei, M.; McGuire, M.; Huang, K.; Kapadia, G.; Herzberg, O.; Martin, B.M.; Dunaway-Mariano, D. Investigation of the catalytic site within the ATP-grasp domain of Clostridium symbiosum pyruvate phosphate dikinase (2001), J. Biol. Chem., 276, 37630-37639.
[Saavedra 2005] Saavedra, E.; Encalada, R.; Pineda, E.; Jasso-Chavez, R.; Moreno-Sanchez, R. Glycolysis in Entamoeba histolytica. Biochemical characterization of recombinant glycolytic enzymes and flux control analysis (2005), FEBS J., 272, 1767-1783.
[Haines 2005] Haines, D.S.; Burnell, J.N.; Doyle, J.R.; Llewellyn, L.E.; Motti, C.A.; Tapiolas, D.M. Translation of in vitro inhibition by marine natural products of the C4 acid cycle enzyme pyruvate Pi dikinase to in vivo C4 plant tissue death (2005), J. Agric. Food Chem., 53, 3856-3862.
[Varela-Gomez 2004] Varela-Gomez, M.; Moreno-Sanchez, R.; Pardo, J.P.; Perez-Montfort, R. Kinetic mechanism and metabolic role of pyruvate phosphate dikinase from Entamoeba histolytica (2004), J. Biol. Chem., 279, 54124-54130.
[Motti 2007] Motti, C.A.; Bourne, D.G.; Burnell, J.N.; Doyle, J.R.; Haines, D.S.; Liptrot, C.H.; Llewellyn, L.E.; Ludke, S.; Muirhead, A.; Tapiolas, D.M. Screening marine fungi for inhibitors of the C4 plant enzyme pyruvate phosphate dikinase: unguinol as a potential novel herbicide candidate (2007), Appl. Environ. Microbiol., 73, 1921-1927.
[Lin 2006] Lin, Y.; Lusin, J.D.; Ye, D.; Dunaway-Mariano, D.; Ames, J.B. Examination of the structure, stability, and catalytic potential in the engineered phosphoryl carrier domain of pyruvate phosphate dikinase (2006), Biochemistry, 45, 1702-1711.
[Ohta 2006] Ohta, S.; Ishida, Y.; Usami, S. High-level expression of cold-tolerant pyruvate, orthophosphate dikinase from a genomic clone with site-directed mutations in transgenic maize (2006), Mol. Breed., 18, 29-38.
[Tjaden 2006] Tjaden, B.; Plagens, A.; Doerr, C.; Siebers, B.; Hensel, R. Phosphoenolpyruvate synthetase and pyruvate, phosphate dikinase of Thermoproteus tenax: key pieces in the puzzle of archaeal carbohydrate metabolism (2006), Mol. Microbiol., 60, 287-298.
[Chastain 2006] Chastain, C.J.; Heck, J.W.; Colquhoun, T.A.; Voge, D.G.; Gu, X.Y. Posttranslational regulation of pyruvate, orthophosphate dikinase in developing rice (Oryza sativa) seeds (2006), Planta, 224, 924-934.
[Lim 2007] Lim, K.; Read, R.J.; Chen, C.C.; Tempczyk, A.; Wei, M.; Ye, D.; Wu, C.; Dunaway-Mariano, D.; Herzberg, O. Swiveling domain mechanism in pyruvate phosphate dikinase (2007), Biochemistry, 46, 14845-14853.
[Wang 2008] Wang, D.; Portis, A.R.; Moose, S.P.; Long, S.P. Cool C4 photosynthesis: pyruvate pi dikinase expression and activity corresponds to the exceptional cold tolerance of carbon assimilation in Miscanthus x giganteus (2008), Plant Physiol., 148, 557-567.
[Chastain 2011] Chastain, C.J.; Failing, C.J.; Manandhar, L.; Zimmerman, M.A.; Lakner, M.M.; Nguyen, T.H. Functional evolution of C4 pyruvate, orthophosphate dikinase (2011), J. Exp. Bot., 62, 3083-3091.
[Feng 2014] Feng, X.; Yang, C.; Zheng, W.; Wen, J. Structural and evolutionary characteristics of pyruvate phosphate dikinase in Giardia lamblia and other amitochondriate protozoa (2014), Chin. Med. Sci., 127, 4097-4103.
[Rivero 2016] Rivero, L.A.; Concepcion, J.L.; Quintero-Troconis, E.; Quinones, W.; Michels, P.A.; Acosta, H. Trypanosoma evansi contains two auxiliary enzymes of glycolytic metabolism: phosphoenolpyruvate carboxykinase and pyruvate phosphate dikinase (2016), Exp. Parasitol., 165, 7-15.
[Gonzalez-Marcano 2016] Gonzalez-Marcano, E.; Acosta, H.; Mijares, A.; Concepcion, J.L. Kinetic and molecular characterization of the pyruvate phosphate dikinase from Trypanosoma cruzi (2016), Exp. Parasitol., 165, 81-87.
[Zuniga-Ripa 2014] Zuniga-Ripa, A.; Barbier, T.; Conde-Alvarez, R.; Martinez-Gomez, E.; Palacios-Chaves, L.; Gil-Ramirez, Y.; Grillo, M.J.; Letesson, J.J.; Iriarte, M.; Moriyon, I. Brucella abortus depends on pyruvate phosphate dikinase and malic enzyme but not on Fbp and GlpX fructose-1,6-bisphosphatases for full virulence in laboratory models (2014), J. Bacteriol., 196, 3045-3057.
[Deramchia 2014] Deramchia, K.; Morand, P.; Biran, M.; Millerioux, Y.; Mazet, M.; Wargnies, M.; Franconi, J.M.; Bringaud, F. Contribution of pyruvate phosphate dikinase in the maintenance of the glycosomal ATP/ADP balance in the Trypanosoma brucei procyclic form (2014), J. Biol. Chem., 289, 17365-17378.
[Rodriguez-Contreras 2014] Rodriguez-Contreras, D.; Hamilton, N. Gluconeogenesis in Leishmania mexicana: contribution of glycerol kinase, phosphoenolpyruvate carboxykinase, and pyruvate phosphate dikinase (2014), J. Biol. Chem., 289, 32989-33000.
[Wu 2013] Wu, C.; Dunaway-Mariano, D.; Mariano, P. Design, synthesis, and evaluation of inhibitors of pyruvate phosphate dikinase (2013), J. Org. Chem., 78, 1910-1922.
[Famiani 2016] Famiani, F.; Paoletti, A.; Battistelli, A.; Moscatello, S.; Chen, Z.H.; Leegood, R.C.; Walker, R.P. Phosphoenolpyruvate carboxykinase, pyruvate orthophosphate dikinase and isocitrate lyase in both tomato fruits and leaves, and in the flesh of peach and some other fruits (2016), J. Plant Physiol., 202, 34-44.
[Wang 2015] Wang, Z.M.; Li, H.X.; Liu, X.F.; He, Y.; Zeng, H.L. Reduction of pyruvate orthophosphate dikinase activity is associated with high temperature-induced chalkiness in rice grains (2015), Plant Physiol. Biochem., 89, 76-84.
[Zhang 2018b] Zhang, Y.; Giuliani, R.; Zhang, Y.; Zhang, Y.; Araujo, W.L.; Wang, B.; Liu, P.; Sun, Q.; Cousins, A.; Edwards, G.; Fernie, A.; Brutnell, T.P.; Li, P. Characterization of maize leaf pyruvate orthophosphate dikinase using high throughput sequencing (2018), J. Integr. Plant Biol., 60, 670-690 .
[Minges 2017a] Minges, A.; Groth, G. Small-molecule inhibition of pyruvate phosphate dikinase targeting the nucleotide binding site (2017), PLoS ONE, 12, e0181139 .